Pathway figure: Combined Role of Vitamin D status and CYP24A1 in the Transition to Systemic Lupus Erythematosus
Paper: Combined Role of Vitamin D status and CYP24A1 in the Transition to Systemic Lupus Erythematosus. Kendra A. Young, et al. Ann Rheum Dis. ;76(1):153-158. PMC5360632, F1
Possible Homo sapiens genes, matched automatically to the figure's text: CYP27B1, VDR, GC, RXRB, RXRA, CYP24A1

Caption: Vitamin D-related genes are represented by the gray boxes. GC, group specific component (vitamin D binding protein). Vitamin D is bound to vitamin D binding protein (encoded by the GC gene) in the blood and transported to the liver, where it is converted to 25-hydroxyvitamin D (25[OH]D). This is then transported to the kidney via vitamin D binding protein, where it is converted into the active metabolite 1,25-dihydroxyvitamin D (1,25[OH]2D) by 1-alpha hydroxylase (encoded by the CYP27B1 gene), which affects several immune modulatory pathways that can affect disease risk. When 1,25[OH]2D is sufficiently available, some of it is converted to the inactive 24,25-dihydroxyvitamin D (24,25[OH]2D) by 1-alpha, 25 dihydroxyvitamin D 24-hydroxylase (encoded by the CYP24A1 gene) in the kidney.
